BREAKFIELD_PREDICTED_ATH-MIR172E
Arabidopsis thaliana, PlantGSEA

Predicted targets of ath-miR172e according to Breakfield et al., Genome Research 2011.

Collection: other

Genes (13):
- AP2 (Integrase-type DNA-binding superfamily protein)
- AT1G67325 (Ran BP2/NZF zinc finger-like superfamily protein)
- BZIP34 (Basic-leucine zipper (bZIP) transcription factor family protein)
- GSL09 (glucan synthase-like 9)
- MIR172a (ncRNA)
- MIR172b (ncRNA)
- MIR172c (ncRNA)
- MIR172e (ncRNA)
- RAP2.7 (uncharacterized protein)
- SMZ (Integrase-type DNA-binding superfamily protein)
- SNZ (Integrase-type DNA-binding superfamily protein)
- TOE2 (target of early activation tagged (EAT) 2)
- TOE3 (target of early activation tagged (EAT) 3)
